Pathway figure: Effect of CP on cell signalling pathway activity, interactions between pathways, and cell fate decisions
Paper: Comparing Redox and Intracellular Signalling Responses to Cold Plasma in Wound Healing and Cancer. Adrian I. Abdo, et al. Curr Issues Mol Biol. 2024 May;46(5). PMC11120013, F7
Automatic matches of the figure's words to Homo sapiens gene names (unchecked): AKT1, AKT2, AKT3, CP, MAPK3, MAPK1, MAPK8, MAPK9, MAPK10, EIF2AK3, CRK, MAPK14, AIMP2, GRAP2, AHSA1, POLDIP2, MAPK11, MAPK12, MAPK13, GABPA, NFE2L2, ERN1, TP53, TP63, TP73, CASP1, CASP2, CASP4, CASP5, CASP6, CASP8, CASP9, CASP10, CASP12, CASP14, CASP3, CASP7, DDIT3

Caption: Overview of the effect of CP on cell signalling pathway activity, interactions between pathways, and cell fate decisions. The black cross indicates degradation of Akt. Black and red arrows indicate the direction of activation, being (↑) upregulated and (↑↑) prolonged or excessive upregulation
